betaxanthin biosynthesis (via dopamine) (MetaCyc pathway; reactions matched in BKMS-react)

- histidine decarboxylase (EC 4.1.1.22) [Homo sapiens HDC; Mus musculus Hdc]; tyrosine decarboxylase (EC 4.1.1.25) [Arabidopsis thaliana TYRDC]; aromatic-L-amino-acid decarboxylase (EC 4.1.1.28) [Homo sapiens DDC; Mus musculus Ddc]; phenylalanine decarboxylase (EC 4.1.1.53): L-dopa = dopamine + CO2
   note: natural substrates
   ids: KEGG R02080; MetaCyc RXN66-221; SABIO-RK 2090; BRENDA BR287
-  (EC SPONTANEOUS): Dopamine + Betalamic acid <=> Miraxanthin-V + H2O
   note: spontaneous; natural substrates
   ids: KEGG R08835; MetaCyc RXN-8486
Gene names in square brackets are Swiss-Prot proteins with that EC number.